Caption: A model of the auxin biosynthesis pathway leading to the production of indole-acetic acid (IAA). Tryptophan (TRP)-dependent and TRP-independent routes are marked with black and gray arrows, respectively. Solid arrows indicate single-step conversions, while dashed arrows represent multistep conversions. TRP-dependent indole-pyruvic acid (IPyA) and putative indole acetaldoxime (IAOx) routes are depicted, as are the abbreviated versions of the upstream TRP biosynthesis out of chorismic acid (CHA) and the competing parallel indole glucosinolate (IG) and camalexin (CAM) biosynthesis routes that split at IAOx and indole-3-acetonitrile (IAN), respectively. The CYP71A, NIT, and AMI1/TOC64/FAAH protein families examined in this work as putative components of the IAOx pathway are displayed in red, blue, and yellow, respectively. CHA: chorismic acid, ANT: anthranilate, IGP: indole-3-glycerol phosphate, IAA-glc: glucose-conjugated IAA, IAA-aa: amino-acid-conjugated IAA (e.g. indole-3-acetyl-aspartate (IAA-Asp) and indole-3-acetyl-glutamate (IAA-Glu)), oxIAA: 2-oxindole-3-acetic acid, IAM: indole-3-acetamide; AS: anthranilate synthase, TSA: TRP SYNTHASE α (chloroplast), INS: INDOLE SYNTHASE (cytosol), TSB: TRP SYNTHASE β, TAA1: TRP AMINOTRANSFERASE OF ARABIDOPSIS1 (WEI8), TAR: TAA1-RELATED (TAR1, TAR2), NIT: NITRILASE (NIT1-NIT4), AMI1: AMIDASE1 (TOC64-I), TOC64: TRANSLOCON OF OUTER MEMBRANE OF THE CHLOROPLAST64 (TOC64-III, TOC64-V), FAAH: FATTY ACID AMIDE HYDROLASE (FAAH1-FAAH4), IAMH: IAM HYDROLASE (IAMH1, IAMH2), MYR: MYROSINASE, ESP: EPITHIOSPECIFIER PROTEIN, PAD3: PHYTOALEXIN DEFICIENT3, ?: unknown enzyme(s)
Paper: The CYP71A, NIT, AMI, and IAMH gene families are dispensable for indole-3-acetaldoxime-mediated auxin biosynthesis in Arabidopsis. Mario Fenech, et al. Plant Cell. 2025 Nov;37(11). PMC12586335, F1
Pathway figure: The auxin biosynthesis pathway leading to the production of indole-acetic acid (IAA)
